Organism: Homo sapiens

Complexes listed under this subunit:
- [this subunit] x4 [PDB; PDB:4ii1]

Subunit: ZGPAT